Metoclopramide
Canis lupus familiaris, Comparative Toxicogenomics Database, MeSH D008787

Effects on cell and tissue processes:
- Metoclopramide inhibits the reaction [N,N-di-n-propyldopamine results in increased vasodilation], in Kidney, Blood Vessels (PMID 702336)
